MNXR169196: reaction in the MetaNetX namespace

Reaction: a uridine in RNA = a pseudouridine in RNA
Not balanced or not checked.
Compounds:
- a uridine in RNA (MNXM1090411; rheaG:12068)
- a pseudouridine in RNA (MNXM1090412; rheaG:12069)

The same reaction in each source database:
- Rhea 48348: a uridine in RNA = a pseudouridine in RNA
